prpf19 (ZFIN:ZDB-GENE-030131-263)
Organism: Danio rerio
Type: Gene Ontology causal activity model

Annotated activities:
- prpf19 acts causally upstream of or within negative regulation of DNA damage response, signal transduction by p53 class mediator [genetic interaction: PMID 22952453]